MNXR121607: vanillate O-demethylase

Reaction: a 5-methyltetrahydrofolate + 3,4-dihydroxybenzoate = a tetrahydrofolate + vanillate
Not balanced or not checked.
Compounds:
- a 5-methyltetrahydrofolate (MNXM1101162; metacycM:5-METHYL-THF-GLU-N), C20H23N7O5*, charge -1, SMILES [*]C(=O)CC[C@H](NC(=O)C1=CC=C(NC[C@H]2CNC3=C(C(=O)NC(N)=N3)N2C)C=C1)C(=O)[O-]
- 3,4-dihydroxybenzoate (MNXM1137687; chebi:36241), C7H5O4, charge -1, SMILES O=C([O-])C1=CC(O)=C(O)C=C1
- a tetrahydrofolate (MNXM13027; metacycM:THF-GLU-N), C19H21N7O5*, charge -1, SMILES [*]C(=O)CC[C@H](NC(=O)C1=CC=C(NC[C@H]2CNC3=C(N2)C(=O)NC(N)=N3)C=C1)C(=O)[O-]
- vanillate (MNXM982; chebi:16632), C8H7O4, charge -1, SMILES COC1=C(O)C=CC(C(=O)[O-])=C1
EC numbers: 2.1.1.341 (vanillate/3-O-methylgallate O-demethylase)

The same reaction in each source database:
- MetaCyc RXN-2 (vanillate O-demethylase): vanillate + a tetrahydrofolate => protocatechuate + a 5-methyltetrahydrofolate
